Organism: Rattus norvegicus

Receptors in cell-cell communication lists:
1. Epha1: listed by ConnectomeDB2025; inferred from the human pair; PMID 22568954
2. Epha10: listed by ConnectomeDB2025; inferred from the human pair; PMID 15777695
3. Epha2: listed by ConnectomeDB2025; inferred from the human pair; PMID 12907451, 15777695, 22568954
4. Epha3 (Ephrin type-A receptor 3): listed by ConnectomeDB2025; inferred from the human pair; PMID 22568954, 24348920
5. Epha4: listed by ConnectomeDB2025; inferred from the human pair; PMID 12496762, 22568954
6. Epha5 (Ephrin type-A receptor 5): listed by ConnectomeDB2025; inferred from the human pair; PMID 10516308, 22568954
7. Epha6 (Ephrin type-A receptor 6): listed by ConnectomeDB2025; inferred from the human pair; PMID 22568954
8. Epha7 (Ephrin type-A receptor 7): listed by ConnectomeDB2025; PMID 10366629, 22568954
9. Epha8 (Ephrin type-A receptor 8 (Fragment)): listed by ConnectomeDB2025; inferred from the human pair; PMID 22568954
10. Ephb2: listed by ConnectomeDB2025; inferred from the human pair; PMID 22568954

Ligand: Efna3